MNXR113867: dTDP-alpha-D-fucopyranose furanomutase

Reaction: dTDP-alpha-D-fucofuranose (MNXM1100366) = dTDP-alpha-D-fucose (MNXM735394)
Mass and charge balanced.
EC numbers: 5.4.99.59 (dTDP-fucopyranose mutase)

The same reaction in each source database:
- KEGG R10536 (dTDP-alpha-D-fucopyranose furanomutase): dTDP-D-fucose <=> dTDP-alpha-D-fucofuranose
- Rhea 36815: dTDP-alpha-D-fucose = dTDP-alpha-D-fucofuranose
- ModelSEED rxn40307 (dTDP-alpha-D-fucopyranose furanomutase): dTDP-D-fucose = dTDP-alpha-D-fucofuranose
